Curated chemical-gene interactions, Comparative Toxicogenomics Database
Organism: Homo sapiens

Effects on cell and tissue processes:
- [naringenin results in decreased oxidative demethylation] which results in decreased methylation of the compound, in Sf9 Cells, Microsomes (PMID 33007396)

Compound: 7-methoxy-4-trifluoromethylcoumarin (MeSH C540005)
